Organism: Mus musculus

Ligands in cell-cell communication lists:
1. [this receptor]: listed by Baccin 2020; membrane ligand; curators' verdict: correct

Receptor: Igsf4